A lipid-related gene of Rattus norvegicus (LIPID MAPS Proteome Database).

EC Number: 2.4.1.45
Summary: catalyzes the synthesis of galactocerebroside (Galc); important for the development and maintainance of the myelin membranes of the nervous system [RGD, Feb 2006]
Catalytic Activity: UDP-alpha-D-galactose + 2-(2- hydroxyacyl)sphingosine = UDP + 1-(beta-D-galactosyl)-2-(2- hydroxyacyl)sphingosine.
Function: Catalyzes the transfer of galactose to ceramide, a key enzymatic step in the biosynthesis of galactocerebrosides, which are abundant sphingolipids of the myelin membrane of the central nervous system and peripheral nervous system.
Pathway: Sphingolipid metabolism; galactosylceramide biosynthesis.
Similarity: Belongs to the UDP-glycosyltransferase family
Subcellular Location: Membrane ; Single-pass membrane protein .
Tissue Specificity: Brain, restricted to the oligodendrocyte- containing cell layers of cerebrum and cerebellum.
KEGG pathways: Cerebroside and sulfatide biosynthesis; Metabolic pathways; Sphingolipid metabolism
GO function: 2-hydroxyacylsphingosine 1-beta-galactosyltransferase activity (IEA); UDP-galactose:glucosylceramide beta-1,4-galactosyltransferase activity (IMP)
GO process: axon cargo transport (IEA); cytoskeleton organization (IEA); galactosylceramide biosynthetic process (IEA); glycosphingolipid biosynthetic process (TAS); myelination (TAS); neuron projection morphogenesis (IEA); paranodal junction assembly (IEA); protein localization to paranode region of axon (IEA)
GO component: integral component of membrane (IEA)
Domains: UDP-glucuronosyl/UDP-glucosyltransferase

Together, these records describe Ugt8, UDP glycosyltransferase 8 (Rattus norvegicus).